CNTN5: pathway-derived functional interactions
Reactome functional interaction network. Organism: Homo sapiens.

- CNTN5 is acted on by [catalysis] GPLD1.